a (14S)-14-methyl-3-oxohexadecanoyl-[acp] (cpd48422) in ModelSEED biochemistry

formula C31H56N3O10PR2S, charge 0; SMILES *[NH2+][C@@H](COP(=O)([O-])OCC(C)(C)[C@@H](O)C(=O)NCCC(=O)NCCSC(=O)CC(=O)CCCCCCCCCC[C@@H](C)CC)C(*)=O

Synonyms: a (14S)-14-methyl-3-oxohexadecanoyl-[acyl-carrier-protein]; a (14S)-14-methyl-3-oxopalmitoyl-[acp]

MetaCyc 14-Methyl-3-Oxohexadecanoyl-ACPs

Formed in:
- NADP + a (3R,14S)-3-hydroxy-14-methylhexadecanoyl-[acp] <=> NADPH + H+ + a (14S)-14-methyl-3-oxohexadecanoyl-[acp] (rxn57464)
- Malonyl-acyl-carrierprotein- + a (12S)-12-methyltetradecanoyl-[acp] <=> CO2 + ACP + a (14S)-14-methyl-3-oxohexadecanoyl-[acp] (rxn58079)